Organism: Prochlorococcus marinus (strain MIT 9515)

Sub-pathway: L-tryptophan from chorismate
Step 2 of 5: Anthranilate phosphoribosyltransferase, gene trpD (P9515_10351), UniProt A2BWT1, EC 2.4.2.18
  N-(5-phospho-beta-D-ribosyl)anthranilate + diphosphate = 5-phospho-alpha-D-ribose 1-diphosphate + anthranilate [RHEA:11768]
  Cofactors: Mg(2+)
  Function: Catalyzes the transfer of the phosphoribosyl group of 5-phosphorylribose-1-pyrophosphate (PRPP) to anthranilate to yield N-(5'-phosphoribosyl)-anthranilate (PRA).
  Evidence for the pathway: by sequence model
Step 4 of 5: Indole-3-glycerol phosphate synthase, gene trpC (P9515_14581), UniProt A2BY04, EC 4.1.1.48
  1-(2-carboxyphenylamino)-1-deoxy-D-ribulose 5-phosphate + H(+) = (1S,2R)-1-C-(indol-3-yl)glycerol 3-phosphate + CO2 + H2O [RHEA:23476]
  Evidence for the pathway: by sequence model
Step 5 of 5: Tryptophan synthase beta chain, gene trpB (P9515_01931), UniProt A2BUE1, EC 4.2.1.20
  (1S,2R)-1-C-(indol-3-yl)glycerol 3-phosphate + L-serine = D-glyceraldehyde 3-phosphate + L-tryptophan + H2O [RHEA:10532]
  Cofactors: pyridoxal 5'-phosphate
  Function: The beta subunit is responsible for the synthesis of L-tryptophan from indole and L-serine.
  Evidence for the pathway: by sequence model

Pathway: L-tryptophan biosynthesis (amino-acid biosynthesis) in Prochlorococcus marinus (strain MIT 9515).
